Complex: VILIP-1-AChR-alpha-4-AChR-beta-2 complex
Organism: Rattus norvegicus
Source: CORUM 5.0

Subunits:
- Chrna4
- Chrnb2
- Vsnl1